TF: innate immunity interactions
Curated in InnateDB. Organism: Homo sapiens.

- IL7R interacts with TF (physical association). anti bait coimmunoprecipitation, CD4-positive helper T cell, PMID 20167604
- LGALS3 interacts with TF (physical association). pull down, serum, PMID 18263896
- TF interacts with HFE (physical association). anti tag coimmunoprecipitation, liver cancer cell, PMID 19254567